An enzyme

Reaction
* S-adenosyl-L-methionine + (-)-5'-demethylyatein = S-adenosyl-L-homocysteine + (-)-yatein

Reactions in KEGG
* S-Adenosyl-L-methionine + (-)-5'-Demethylyatein <=> S-Adenosyl-L-homocysteine + Dihydroanhydropodorhizol (R11545)

Substrates
* S-adenosyl-L-methionine; (-)-5'-demethylyatein

Products
* S-adenosyl-L-homocysteine; (-)-yatein

Pathways
* Biosynthesis of various plant secondary metabolites (map00999)
* Metabolic pathways (map01100)
* Biosynthesis of secondary metabolites (map01110)

This enzyme is 5'-demethylyatein 5'-O-methyltransferase.
EC 2.1.1.330
Class: Transferases > Transferring one-carbon groups > Methyltransferases
Systematic name: S-adenosyl-L-methionine:(-)-5'-demethylyatein 5'-O-methyltransferase
Also called: OMT1 (gene name)

Comment
* The enzyme, characterized from the plant Sinopodophyllum hexandrum, is involved in the biosynthetic pathway of podophyllotoxin, a non-alkaloid toxin lignan whose derivatives are important anticancer drugs.

Orthologs
* 5'-demethylyatein 5'-O-methyltransferase (OMT1, K21204)

History
* EC 2.1.1.330 created 2016

References
* Lau W and Sattely ES. Six enzymes from mayapple that complete the biosynthetic pathway to the etoposide aglycone. Science 349:1224-8 (2015) PMID:26359402
